Egtazic Acid
Clarias batrachus, Comparative Toxicogenomics Database, MeSH D004533

Interactions in context:
- Egtazic Acid inhibits the reaction [Arsenic results in increased expression of CAPN2 protein] (PMID 21798276)
- Egtazic Acid inhibits the reaction [Arsenic affects the localization of MAPK1 protein] (PMID 21798276)
- Egtazic Acid inhibits the reaction [Arsenic results in increased phosphorylation of MAPK1 protein] (PMID 21798276)
- Egtazic Acid inhibits the reaction [Arsenic affects the localization of MAPK3 protein] (PMID 21798276)
- Egtazic Acid inhibits the reaction [Arsenic results in increased phosphorylation of MAPK3 protein] (PMID 21798276)
